Reaction: a 1-stearoyl 2-acyl-sn-glycerol 3-phosphate + a soluble [acyl-carrier protein] = an acyl-[acyl-carrier protein] + 1-octadecanoyl-sn-glycero-3-phosphate
Not balanced or not checked.
Compounds:
- a 1-stearoyl 2-acyl-sn-glycerol 3-phosphate (MNXM147915; metacycM:1-Stearoyl-L-Phosphatidate), C22H40O8P*, charge -2, SMILES [*]C(=O)O[C@H](COC(=O)CCCCCCCCCCCCCCCCC)COP(=O)([O-])[O-]
- a soluble [acyl-carrier protein] (MNXM740695; metacycM:ACP), C14H25N3O8PS*2, charge -1, SMILES [*]N[C@@H](COP(=O)([O-])OCC(C)(C)[C@@H](O)C(=O)NCCC(=O)NCCS)C([*])=O
- an acyl-[acyl-carrier protein] (MNXM729093; metacycM:ACYL-ACP), C15H24N3O9PS*3, charge -1, SMILES [*]N[C@@H](COP(=O)([O-])OCC(C)(C)[C@@H](O)C(=O)NCCC(=O)NCCSC([*])=O)C([*])=O
- 1-octadecanoyl-sn-glycero-3-phosphate (MNXM734212; chebi:74565), C21H41O7P, charge -2, SMILES CCCCCCCCCCCCCCCCCC(=O)OC[C@@H](O)COP(=O)([O-])[O-]

The same reaction in each source database:
- MetaCyc: an acyl-[acyl-carrier protein] + 1-stearoyl-sn-glycerol 3-phosphate => a 1-stearoyl 2-acyl-sn-glycerol 3-phosphate + a soluble [acyl-carrier protein]

Names: 1-acylglycerol-3-phosphate O-acyltransferase
EC numbers: 2.3.1.51 (1-acylglycerol-3-phosphate O-acyltransferase)
Source identifiers: MetaCyc RXN-16067
MetaNetX MNXR119815
